Nave2018 - prostate cancer model (BioModels MODEL1910030001)

This model is based on paper: Combination of singularly perturbed vector field method and method of directly defining the inverse mapping applied to complex ODE system prostate cancer model Author: Ophir Nave, Miriam Elbaz Abstract: We propose a new method to solve a system of complex ordinary differential equations (ODEs) with hidden hierarchy. Given a complex system of the ODE, the hierarchy of the system is generally hidden. Once we reveal the hierarchy of the system, the system can be reduced into subsystems called slow and fast subsystems. This division of slow and fast subsystems reduces the analysis and hence reduces the computation time, which can be expensive. In our new method, we first apply the singularly perturbed vector field method that is the global quasi-linearization method. This method exposes the hierarchy of a given complex system. Subsequently, we apply a version of the homotopy analysis method called the method of directly defining the inverse mapping. We applied our new method to the immunotherapy of advanced prostate cancer.
Publication: Combination of singularly perturbed vector field method and method of directly defining the inverse mapping applied to complex ODE system prostate cancer model. | Nave O, Elbaz M | Journal of biological dynamics , 12/ 2018 , Volume 12 , Issue 1 , pages: 983-1008 , PubMed ID: 30384811 | a Department of Mathematics , Jerusalem College of Technology (JCT) , Yerushalayim , Israel. | We propose a new method to solve a system of complex ordinary differential equations (ODEs) with hidden hierarchy. Given a complex system of the ODE, the hierarchy of the system is generally hidden. Once we reveal the hierarchy of the system, the system can be reduced into subsystems called slow and fast subsystems. This division of slow and fast subsystems reduces the analysis and hence reduces the computation time, which can be expensive. In our new method, we first apply the singularly perturbed vector field method that is the global quasi-linearization method. This method exposes the hierarchy of a given complex system. Subsequently, we apply a version of the homotopy analysis method called the method of directly defining the inverse mapping. We applied our new method to the immunotherapy of advanced prostate cancer.

Format: SBML (L2V4)

Annotations: isDescribedBy (1 statement); PubMed 30384811; hasProperty (4 statements); Experimental Factor Ontology cancer; Mathematical Modelling Ontology Ordinary differential equation model; NCIt Immunotherapy; NCIt Malignant Prostate Neoplasm